Regulatory roles and underlying mechanisms of ELA-APJ axis in heart failure
The Elabela-APJ axis: a promising therapeutic target for heart failure. Zheng Ma, et al. Heart Fail Rev. 2020 Apr 20 :1-10. PMC7168569, F1

The regulatory roles and underlying mechanisms of ELA-APJ axis in heart failure. (a) ELA-54 is the full-length peptide via transcription and translation. ELA-54 is subsequently cleaved into the mature secretary peptide ELA-32 in Golgi apparatus, which exerts its biologicl effects by autocrine or paracrine. (b) The combination of ELA and APJ receptor activates intracellular signaling pathways, which partialy atributes to the recruitment of β-arrestin and internalization of the ELA-APJ complex. In addition, ELA binds an unkown receptor (X receptor), instead of APJ receptor, and plays a key role in the cell growth, survival, and self-renewal of hESCs or the OCCC cell lines by activating the PI3K/Akt phosphorylation signaling pathway or by suppressing the p53 signaling pathway. More importantly, the ELA-APJ receptor axis has been shown to regulate cellular differentiation, apoptosis, inflammation, oxidative stress, fibrosis, remodeling, vasodilation, cardiac contractility, cellular survival, and stem cell renewal in heart failure through the MEK/ERK, GATA4/Tbx5, AMPK/mTOR, and TGFβ/MMP9 signaling pathways, respectively. ELA, Elabela; X receptor, unknown receptor; hESCs, human embryonic stem cells; ECs, endothelial cells; HUVECs, human umbilical vein endothelial cells; CMs, cardiomyocytes; CFs, cardiofibroblasts; OCCC, ovarian clear cell carcinoma cell line; ER, endoplasmic reticulum; ERK1/2, extracellular signal-regulated kinase 1/2; MEK1/2, mitogen-activated protein kinase/external-signal regulated kinase; mTORC1, mammalian target of rapamycin complex 1; ACE, angiotensin converting enzyme; Ang II, angiotensin II; AT1, angiotensin II type 1 receptor; NF-κB, nuclear factor κ-B; TGF-β, transforming growth factor-β; MMP9, matrix metallopeptidase 9; TNF-α, tumor necrosis factor-α

Candidate Homo sapiens genes, from OCR of the figure and alias matching: ACE, GATA4, TGFB1, MMP9, BAX
